# Scn4a
Organism: Mus musculus
Protein name: Sodium channel protein type 4 subunit alpha

Ligands in cell-cell communication lists:
1. Calm1 (Calmodulin-1): listed by Cain 2020, CellTalkDB; PMID 12967988
2. Calm2 (Calmodulin-2): listed by Cain 2020, CellTalkDB; PMID 12967988
3. Calm3 (Calmodulin-3): listed by Cain 2020, CellTalkDB; PMID 12967988